A drug

Properties
Type: Monoclonal antibody

Efficacy
Diagnostic (prostatic tumor), Radioactive agent, PSMA antibody

Targets
FOLH1 (PSMA)

Pathways of the targets
Folate transport and metabolism (hsa04981)
Prostate cancer (hsa05215)

This drug is Indium In 111 capromab pendetide (USP).
KEGG drug D04525
Also called: Prostascint (TN)

Classification
Anatomical Therapeutic Chemical (ATC) classification > V VARIOUS > V09 DIAGNOSTIC RADIOPHARMACEUTICALS > V09I TUMOUR DETECTION > V09IB Indium (111In) compounds > V09IB04 Indium (111In) capromab pendetide
Target-based classification of drugs > Peptidases and inhibitors > Metallo peptidases > Family M28 > FOLH1 (PSMA)

Comment
ATC code: V09IB04

Cross-references
PubChem: 47206372
